Organism: Homo sapiens
Category: Metabolic

## Summary
Perampanel is a drug that is not metabolized by the human body as determined by current research and biotransformer analysis. Perampanel passes through the liver and is then excreted from the body mainly through the kidney.

## Proteins
Solute carrier organic anion transporter family member 1B1 (SLCO1B1, Q9Y6L6)

## Compounds and other labels in the diagram
Liver

## References
PMID 29126136, PMID 10358072, PMID 10601278, PMID 10644574

Pathway: Perampanel Drug Metabolism (SMP0130782)